YJU3 (SGD:S000001577)
GO-CAM causal activity model. Organism: Saccharomyces cerevisiae S288C.

Annotated activities:
- YJU3 acts in triglyceride metabolic process [PMID 20554061]
- YJU3 has monoacylglycerol lipase activity [PMID 20554061]
- YJU3 has serine hydrolase activity [PMID 14645503]
Other statements:
- YJU3 (located in cell periphery) [PMID 26928762]
- YJU3 (located in cytoplasm) [PMID 11914276]
- YJU3 (located in endoplasmic reticulum) [PMID 26928762]
- YJU3 (located in lipid droplet) [PMID 20554061]
- YJU3 (located in membrane) [PMID 20554061]
- YJU3 (located in mitochondrial outer membrane) [PMID 16407407]
- YJU3 (located in mitochondrion) [PMID 24769239]
- YJU3 (located in plasma membrane) [PMID 16622836]